Ecoli-GEM: Glyoxylate Metabolism
Organism: Escherichia coli str. K-12 substr. MG1655
4 reactions and 3 genes.

1. Dehydroglycine Hydratase (DHGLYH)
   Dehydroglycine + H2O + H+ => Glyoxylate + Ammonium  (cytosol)
   Genes: none (spontaneous)

2. Glyoxalate carboligase (GLXCL), EC 4.1.1.47
   2 Glyoxylate + H+ => 2-Hydroxy-3-oxopropanoate + CO2  (cytosol)
   Genes: gcl [b0507]

3. Glycolate dehydrogenase (NAD) (GLYCLTDx), EC 1.1.1.79, 1.1.1.26, 1.1.1.29
   Glyoxylate + H+ + NADH => Glycolate + NAD+  (cytosol)
   Genes: ghrB [b3553] or ghrA [b1033]

4. Glycolate dehydrogenase (NADP) (GLYCLTDy), EC 1.1.1.79
   Glyoxylate + H+ + NADPH => Glycolate + NADP+  (cytosol)
   Genes: ghrA [b1033] or ghrB [b3553]